Protein: RPL12 (ribosomal protein L12)
Species: Homo sapiens
Database: PhosphoSitePlus regulatory sites
Protein type: Ribosomal; Translation
UniProt: P30050

Modified sites with a known effect (1):
- S38 phosphorylation: KIGPLGLsPKKVGDD | domain Ribosomal_L11_N | process: cell cycle regulation; translation, induced | note: regulates translation of mitotic-related mRNAs | PMID 30220558
